The DUF2070 (DUF2070) Family (TC 9.B.248)

Transporter Classification Database family. Class 9: Incompletely Characterized Transport Systems; subclass 9.B: Putative transport proteins. 7 transport systems.

9.B.248.1.1  DUF2070 family protein of ~ 8 TMSs.
  Example: DUF2070 family protein of Haloquadratum walsbyi
  Protein: Q18KM9 - DUF2070 family protein - Haloquadratum walsbyi (strain DSM 16790 / HBSQ001) - 8 TMS

9.B.248.1.2  Uncharacterized membrane protein of 521 aas and 5 TMSs, 4 N-terminal and 1 C-terminal.
  Example: UP of Candidatus Nitrosoarchaeum koreensis MY1
  Protein: F9CVS4 - Membrane protein-like protein - Candidatus Nitrosoarchaeum koreensis MY1 - 3 TMS

9.B.248.1.3  Uncharacterized protein of 575 aas and 7 TMSs with 6 N-terminal and 1 C-terminal.
  Example: UP of Thermoplasma volcanium
  Protein: Q97BA5 - Uncharacterized protein - Thermoplasma volcanium (strain ATCC 51530 / DSM 4299 / JCM 9571 / NBRC 15438 / GSS1) - 8 TMS

9.B.248.1.4  DUF2070 domain-containing uncharacterized protein of 579 aas and 8 TMSs with 7 N-terminal and 1 C-terminal TMSs.
  Example: UP of Vulcanisaeta thermophila
  Protein: WP_069807726.1 - DUF2070 domain-containing protein - Vulcanisaeta thermophila - 8 TMS

9.B.248.1.5  Uncharacterized DUF2070 domain-containing proteinof 534 aas and 4 - 6 N-terminal TMSs plus 1 C-terminal TMS.
  Example: UP of Metallosphaera sedula
  Protein: WP_012020642.1 - DUF2070 domain-containing protein - Metallosphaera sedula - 5 TMS

9.B.248.1.6  Arabinosyltransferase, AftA, of 650 aas and 13 TMSs in a 3 + 5 + 1 +4 arrangement.
  Example: AftA of Gordonia sihwensis
  Protein: WP_006897104.1 - arabinosyltransferase AftA - Gordonia sihwensis - 13 TMS

9.B.248.1.7  DUF2070 domain-containing proteinof 547 aas and 7 TMSs with 6 N-terminal and 1 C-terminal.
  Example: DUF2070 of Halostagnicola larsenii
  Protein: WP_049954298.1 - DUF2070 domain-containing protein - Halostagnicola larsenii - 7 TMS